MetaCyc pathway: Rubisco shunt

12 reactions in ModelSEED biochemistry, ordered through shared intermediates.

1. rxn00459 | 2-phospho-D-glycerate hydro-lyase (phosphoenolpyruvate-forming) | 2-Phospho-D-glycerate <=> H2O + Phosphoenolpyruvate | EC 4.2.1.11; dG'0 -0.8 +/- 0.3 kcal/mol (openTECR)
2. rxn00148 | ATP:pyruvate 2-O-phosphotransferase | ATP + Pyruvate <=> ADP + Phosphoenolpyruvate + H+ | EC 2.7.1.40; dG'0 4.7 +/- 1.1 kcal/mol (openTECR)
3. rxn01106 | 2-Phospho-D-glycerate 2,3-phosphomutase | 2-Phospho-D-glycerate <=> 3-Phosphoglycerate | EC 5.4.2.1, 5.4.2.11, 5.4.2.12; dG'0 -1.4 +/- 0.2 kcal/mol (openTECR)
4. rxn00018 | 3-phospho-D-glycerate carboxy-lyase (dimerizing; D-ribulose-1,5-bisphosphate-forming) | H2O + CO2 + D-Ribulose 1,5-bisphosphate <=> 2 H+ + 2 3-Phosphoglycerate | EC 4.1.1.39
5. rxn01200 | Sedoheptulose-7-phosphate:D-glyceraldehyde-3-phosphate glycolaldehyde transferase | Glyceraldehyde3-phosphate + Sedoheptulose7-phosphate <=> ribose-5-phosphate + D-Xylulose5-phosphate | EC 2.2.1.1; dG'0 0.3 +/- 0.3 kcal/mol (openTECR)
6. rxn00777 | D-ribose-5-phosphate aldose-ketose-isomerase | ribose-5-phosphate <=> D-Ribulose5-phosphate | EC 5.3.1.6; dG'0 0.7 +/- 0.3 kcal/mol (openTECR)
7. rxn01111 | ATP:D-ribulose-5-phosphate 1-phosphotransferase | ATP + D-Ribulose5-phosphate <=> ADP + H+ + D-Ribulose 1,5-bisphosphate | EC 2.7.1.19; dG'0 -3.1 +/- 1.5 kcal/mol (dGPredictor)
8. rxn01333 | sedoheptulose-7-phosphate:D-glyceraldehyde-3-phosphate glyceronetransferase | Glyceraldehyde3-phosphate + Sedoheptulose7-phosphate <=> D-fructose-6-phosphate + D-Erythrose4-phosphate | EC 2.2.1.2; dG'0 0.0 +/- 0.3 kcal/mol (openTECR)
9. rxn29919 | TRANSALDOL-RXN.d | Glyceraldehyde3-phosphate + Sedoheptulose7-phosphate <=> D-Erythrose4-phosphate + beta-D-Fructose 6-phosphate | EC 2.2.1.2; dG'0 0.0 +/- 0.3 kcal/mol (openTECR)
10. rxn15271 | beta-D-Fructose 6-phosphate:D-glyceraldehyde-3-phosphate glycolaldehyde transferase | Glyceraldehyde3-phosphate + beta-D-Fructose 6-phosphate <=> D-Xylulose5-phosphate + D-Erythrose4-phosphate | EC 2.2.1.1; dG'0 1.8 +/- 0.4 kcal/mol (openTECR)
11. rxn01116 | D-Ribulose-5-phosphate 3-epimerase | D-Ribulose5-phosphate <=> D-Xylulose5-phosphate | EC 5.1.3.1; dG'0 -0.2 +/- 0.3 kcal/mol (openTECR)
12. rxn47178 | unnamed reaction | ADP + H+ => ATP + Pyruvate | dG'0 -293.0 +/- 1.5 kcal/mol (dGPredictor)

Classes: ; Generation of Precursor Metabolite and Energy; Degradation/Utilization/Assimilation

Contains: pentose phosphate pathway (non-oxidative branch); pentose phosphate pathway (partial)